CLK2: innate immunity interactions
Curated in InnateDB. Organism: Homo sapiens.

CLK2 physically associates with SNRNP70 (physical association). coimmunoprecipitation, epithelial cell, embryonic kidney cell line, PMID 21988832